Type: protein
Organism: Homo sapiens

Targets:
- [this protein] up-regulates the activity of GNA12 by binding. PMID 31160049
- [this protein] up-regulates the activity of GNAI1 by binding. PMID 31160049
- [this protein] up-regulates the activity of GNAI3 by binding. PMID 31160049
- [this protein] up-regulates the activity of GNAO1 by binding. PMID 37742189

Regulator: SSTR4
Identifier: P31391
Protein name: Somatostatin receptor type 4